EC 1.13.11.53: acireductone dioxygenase (Ni2+-requiring) (BRENDA) (part 1 of 2)
Reaction: 1,2-dihydroxy-5-(methylsulfanyl)pent-1-en-3-one + O2 = 3-(methylsulfanyl)propanoate + formate + CO
Class: Oxidoreductases > Acting on single donors with incorporation of molecular oxygen (oxygenases) > With incorporation of two atoms of oxygen
Synonyms: 2-hydroxy-3-keto-5-thiomethylpent-1-ene dioxygenase, aci-reductone dioxygenase, acidoreductone dioxygenase, acireductone dioxygenase, acireductone dioxygenase 1, ADI1, ARD, ARD1, human aci-reductone dioxygenase 1, membrane-type 1 matrix metalloproteinase cytoplasmic tail binding protein-1, MTCBP1, MtnD, Ni(II)-ARD, Ni(II)-bound acireductone dioxygenase, Ni-ARD, nickel acireductone dioxyegenase, nickel acireductone dioxygenase, Sip-L
KEGG pathways: Cysteine and methionine metabolism
MetaCyc pathways: 3-methylthiopropanoate biosynthesis; S-methyl-5-thio-alpha-D-ribose 1-phosphate degradation I
BRENDA pathways: methionine metabolism

Protein:
- Klebsiella pneumoniae, Saccharomyces cerevisiae, Klebsiella sp., Homo sapiens, Mus musculus, Klebsiella oxytoca, synthetic construct [Dai 2001, Al-Mjeni 2002, Szajna 2005, Furfine 1988, Wray 1993, Wray 1995, Dai 1999, Zer 2005, Mo 1999, Pochapsky 2006, Pochapsky 2002, Hirano 2005, Gotoh 2007, Ju 2006, Cheng 2009, Allpress 2013, Deshpande 2016, Allpress 2014, Raje 2019]
- strain ATCC 8724; Klebsiella sp. [Szajna-Fuller 2007a, Szajna-Fuller 2007b, Chai 2008]
- Adi1 (Q99JT9); Mus musculus [Xu Q.; Schwarzenbacher R.; Krishna SS.; McMullan D.; Agarwalla S.; Quijano K.; Abdubek P.; Ambing E.; Axelrod H.; Biorac T.; Canaves JM.; Chiu HJ.; Elsliger MA.; Grittini C.; Grzechnik SK.; DiDonato M.; Hale J.; Hampton E.; Han GW.; Haugen J.; Hornsby M.; Jaroszewski L.; Klock H.E.; Knuth MW.; Koesema E.; Kreusch A.; Kuhn P.; Miller M.D.; Moy K.; Nigoghossian E.; Paulsen J.; Reyes R.; Rife C.; Spraggon G.; Stevens RC.; van den Bedem H.; Velasquez J.; White A.; Wolf G.; Hodgson K.O.; Wooley J.; Deacon A.M.; Godzik A.; Lesley SA.; Wilson I.A. 2006, Liu 2020, Ivan 2018]
- ADI1 (Q9BV57); Homo sapiens [Deshpande 2017, Bae 2020, Chu 2019]
- ARD (A8UGP3); Solanum tuberosum [Kim 2008]
- ARD1 (A2Z7C4) (subspecies Oryza sativa indica); Oryza sativa [Sauter 2005]
- mtnD (Q9ZFE7); Klebsiella oxytoca [Valdez 2014]
- mtnD (Q9ZFE7) (fragment); Klebsiella oxytoca [Pochapsky 2008]

Natural substrates and products:
- it is proposed that Rnt1p cleavage and/or degradation by exonucleases helps prevent the accumulation of ADI1 mRNA prior to heat shock conditions. The ribonucleolytic pathways provide a mechanism to eliminate 3'-extended forms that arise from poor 3'-end processing signals present at the end of the ADI1 gene; Saccharomyces cerevisiae [Zer 2005]
- 1,2-dihydroxy-5-(methylsulfanyl)pent-1-en-3-one + O2 -> 3-(methylsulfanyl)propanoate + formate + CO; Mus musculus, Homo sapiens, Klebsiella pneumoniae [Liu 2020, Chu 2019, Raje 2019]
- 1,2-dihydroxy-5-(methylsulfanyl)pent-1-en-3-one + O2 -> 4-(methylsulfanyl)-2-oxobutanoate + formate; Mus musculus [Ivan 2018]
- 1,2-dihydroxy-5-(methylthio)pent-1-en-3-one + O2 -> 3-(methylthio)propanoate + formate + CO; Klebsiella pneumoniae [Dai 2001]
- 1,2-dihydroxy-5-(methylthio)pent-1-en-3-one + O2 -> 3-(methylthio)propanoate + formate + CO (enzyme of the methionine salvage pathway); Klebsiella pneumoniae [Dai 1999]
- 1,2-dihydroxy-5-(methylthio)pent-1-en-3-one + O2 -> 3-(methylthio)propanoate + formate + CO (reaction is a shunt out of the methionine salvage pathway); Klebsiella pneumoniae [Szajna 2005]
- 1,2-dihydroxy-5-(methylthio)pent-1-en-3-one + O2 -> 3-(methylthio)propanoate + formate + CO (the enzyme represents a branch point in the methionine salvage pathway leading from methylthioadenosine to methionine); Klebsiella pneumoniae [Pochapsky 2002]
- 1,2-dihydroxy-5-(methylthio)pent-1-en-3-one + O2 -> 4-(methylthio)-2-oxobutanoate + formate; Klebsiella oxytoca [Allpress 2013]

Substrates and products:
- a mononuclear NiII complex bearing the monoanion of 1-acetoxy-3-phenylpropane-2,3-dione as a ligand, i.e. (N,N-bis[(6-phenyl-2-pyridyl)methyl]-N-(2-pyridylmethyl)amine)Ni[PhC(O)C(O)CHOC(O)CH3]ClO4 after deprotection by the addition of NaOCH3 in methanol generates a NiII species that contains a coordinated dianionic C(1)-H acireductone. Exposure of this acireductone to O2 leads to regioselective oxidative cleavage reactivity akin to that found for the NiII-containing acireductone dioxygenase enzyme; synthetic construct [Allpress 2014]
- aliphatic carbon-carbon bond cleavage reactivity of a mononuclear Ni(II) cis-beta-keto-enolate complex in the presence of base and O2: a model reaction for acireductone dioxygenase; Klebsiella pneumoniae [Szajna 2005]
- human ARD is capable of metal-dependent dual chemistry. The Fe2+-bound ARD shows the highest activity and catalyzes on-pathway chemistry, i.e. reaction of EC 1.13.11.54, whereas Ni2+, Co2+ or Mn2+ forms catalyze off-pathway chemistry, i.e. reasctions of EC 1.13.11.53. The enzymatic activity is metal ion cofactor dependent and the activity trend in decreasing order is Fe2+ > Ni2+ = Co2+ > Mn2+; Homo sapiens [Deshpande 2017]
- paramagnetic nickel(II) complexes of macrocyclic N4 ligands are able to perform as enzyme-substrate mimic for the nickel containing acireductone dioxygenase enzyme; Klebsiella pneumoniae [Raje 2019]
- support Hepatitis C virus infection by enhance of cell uptake and replication of Hepatitis C virus; Homo sapiens [Cheng 2009]
- the nickel complex [NiII(OPhN4(6-H-DPEN)(H2O))] is a structural analogue for the resting state of the active site of the nickel oxygenase nickel acireductone dioxyegenase and capable of carbon-carbon bond cleavage of a ketone presumably via dioxygenase type chemistry in line with the reactivity of the enzyme; Mus musculus [Ivan 2018]
- (1Z)-1,2-dihydroxyhex-1-en-3-one + O2 -> n-butanoic acid + formic acid + CO (i.e. desthio-acireductone); Mus musculus, Homo sapiens [Deshpande 2016, Deshpande 2017]
- 1,2-dihydroxy-3-keto-1-hexene + O2 -> ? (incorporation of O2 into C1 and C3 of 1,2-dihydroxy-3-keto-1-hexene); Klebsiella pneumoniae [Dai 2001]
- 1,2-dihydroxy-3-oxo-3-phenyl-1-propene + O2 -> ?; Klebsiella sp. [Szajna-Fuller 2007b]
- 1,2-dihydroxy-5-(methylthio)pent-1-en-3-one + O2 -> 3-(methylthio)propanoate + formate + CO; Klebsiella pneumoniae, Oryza sativa, Homo sapiens, Klebsiella sp., Mus musculus, Klebsiella oxytoca [Furfine 1988, Wray 1993, Wray 1995, Pochapsky 2002, Sauter 2005, Gotoh 2007, Szajna-Fuller 2007a, Szajna-Fuller 2007b, Xu Q.; Schwarzenbacher R.; Krishna SS.; McMullan D.; Agarwalla S.; Quijano K.; Abdubek P.; Ambing E.; Axelrod H.; Biorac T.; Canaves JM.; Chiu HJ.; Elsliger MA.; Grittini C.; Grzechnik SK.; DiDonato M.; Hale J.; Hampton E.; Han GW.; Haugen J.; Hornsby M.; Jaroszewski L.; Klock H.E.; Knuth MW.; Koesema E.; Kreusch A.; Kuhn P.; Miller M.D.; Moy K.; Nigoghossian E.; Paulsen J.; Reyes R.; Rife C.; Spraggon G.; Stevens RC.; van den Bedem H.; Velasquez J.; White A.; Wolf G.; Hodgson K.O.; Wooley J.; Deacon A.M.; Godzik A.; Lesley SA.; Wilson I.A. 2006, Allpress 2013]
- 1,2-dihydroxy-5-(methylthio)pent-1-en-3-one + O2 -> 3-(methylthio)propanoate + formate + CO (Ni2+ or Co2+ bound to the enzyme protein. If Fe2+ is bound instead of Ni2+ reaction catalyzed by EC 1.13.11.54 occurs instead); Klebsiella pneumoniae [Dai 1999]
- 1,2-dihydroxy-5-(methylthio)pent-1-en-3-one + O2 -> 3-(methylthio)propanoate + formate + CO (ordered-sequential mechanism); Klebsiella pneumoniae [Dai 2001]
- 1,2-dihydroxy-5-(methylthio)pent-1-en-3-one + O2 -> 4-methylthio-2-ketobutyrate + formate; Mus musculus [Ju 2006]
- 1,2-dihydroxy-5-(methylthio)pent-1-en-3-one + O2 => 3-(methylthio)propanoate + formate + CO; Homo sapiens [Hirano 2005]
- 1,2-dihydroxyhex-1-en-3-one + O2 -> butyrate + formate + CO; Klebsiella pneumoniae [Wray 1993]
- 1-phosphonooxy-2,2-dihydroxy-3-oxo-3-phenylpropane + O2 -> ? (part of the Met salvage pathway); Solanum tuberosum [Kim 2008]
- 2-hydroxy-3-oxo-1,3-diphenylprop-1-en-1-olate + O2 -> ?; Klebsiella pneumoniae [Raje 2019]

Metals and ions:
- the identity of bound metal ion does not affect the oligomeric state of ARD; Mus musculus [Deshpande 2016]
- Co2+ (Co2+-form of enzyme, about 1 mol per mol of protein); Homo sapiens [Deshpande 2017]
- Co2+ (Ni2+ bound ARD is the most stable followed by Co2+ and Fe2+, and Mn2+-bound ARD being the least stable); Mus musculus [Deshpande 2016]
- Co2+ (apoenzyme is catalytically inactive. Addition of Ni2+ or Co2+ yields activity. Production in intact Escherichia coli of E-2' depends on the availability of the Fe2+. Enzyme contains 1.1 Ni2+ per enzyme molecule); Klebsiella pneumoniae [Dai 1999]
- Co2+ quantum-classical dynamics simulations with Co2+ bound. both Fe2+-like (reaction of EC 1.13.11.54) and Ni2+-like (reaction of EC 1.13.11.53) routes are accessible to Co2+-ARD, but the mechanism involves a bifurcating transition state, and so the exact product distribution is determined by the reaction dynamics; Klebsiella oxytoca [Valdez 2014]
- Fe2+ (the Fe2+ bound protein catalyzes the reaction of EC 1.13.11.54); Mus musculus [Deshpande 2016]
- Iron (the enzyme contains a non-heme, iron-binding site critical for its activity); Homo sapiens [Bae 2020]
- Mg2+ (required); Klebsiella pneumoniae [Wray 1993]
- Mn2+ (Mn2+-form of enzyme, less than 1 mol per mol of protein); Homo sapiens [Deshpande 2017]
- Mn2+ (Ni2+ bound ARD is the most stable followed by Co2+ and Fe2+, and Mn2+-bound ARD being the least stable); Mus musculus [Deshpande 2016]
- Ni2+; Oryza sativa, Homo sapiens, Mus musculus [Sauter 2005, Hirano 2005, Xu Q.; Schwarzenbacher R.; Krishna SS.; McMullan D.; Agarwalla S.; Quijano K.; Abdubek P.; Ambing E.; Axelrod H.; Biorac T.; Canaves JM.; Chiu HJ.; Elsliger MA.; Grittini C.; Grzechnik SK.; DiDonato M.; Hale J.; Hampton E.; Han GW.; Haugen J.; Hornsby M.; Jaroszewski L.; Klock H.E.; Knuth MW.; Koesema E.; Kreusch A.; Kuhn P.; Miller M.D.; Moy K.; Nigoghossian E.; Paulsen J.; Reyes R.; Rife C.; Spraggon G.; Stevens RC.; van den Bedem H.; Velasquez J.; White A.; Wolf G.; Hodgson K.O.; Wooley J.; Deacon A.M.; Godzik A.; Lesley SA.; Wilson I.A. 2006]
- Ni2+ (Ni2+ bound ARD is the most stable followed by Co2+ and Fe2+, and Mn2+-bound ARD being the least stable); Mus musculus [Deshpande 2016]
- Ni2+ (Ni2+ can be conservatively replaced by Mn2 +or Co2+, giving rise to ARD activity (CO production)); Mus musculus [Ju 2006]
- Ni2+ (Ni2+-containg enzyme); Klebsiella pneumoniae [Szajna 2005]
- Ni2+ (Ni2+-form of enzyme, less than 1 mol per mol of protein); Homo sapiens [Deshpande 2017]
- Ni2+ (apoenzyme is catalytically inactive. Addition of Ni2+ or Co2+ yields activity. Production in intact Escherichia coli of E-2' depends on the availability of the Fe2+. Enzyme contains 1.1 Ni2+ per enzyme molecule); Klebsiella pneumoniae [Dai 1999]
- Ni2+ (dependent on); Klebsiella oxytoca [Allpress 2013]
- Ni2+ (enzyme contains 1 atom of Ni); Klebsiella pneumoniae [Dai 2001]
- Ni2+ (required); Homo sapiens [Chu 2019]
- Ni2+ (required for activity); Klebsiella sp. [Szajna-Fuller 2007b]
- Ni2+ (solution structure of the nickel-containing enzyme is determined using NMR methods. X-ray absorption spectroscopy, assignment of hyperfine shifted NMR resonance and conserved domain homology are used to model the metal-binding site because of the paramagnetism of the bound Ni2+); Klebsiella pneumoniae [Pochapsky 2002]
- Ni2+ (structure of the Ni site in resting Ni-ARD as containing a six coordinate Ni site composed of O/N-donor ligands including 3-4 histidine residues. The substrate binds to the Ni center in a bidentate fashion by displacing two ligands, at least one of which is a histidine ligand); Klebsiella pneumoniae [Al-Mjeni 2002]
- Ni2+ enzyme contains Ni2+; Klebsiella pneumoniae [Mo 1999]
- Ni2+ model for the solution structure of the paramagnetic Ni2+-containing enzyme; Klebsiella sp. [Pochapsky 2006]
- Nickel (detection of one-bond 15N-13Calpha correlations in the vicinity of the paramagnetic Ni2+); Klebsiella oxytoca [Pochapsky 2008]
- Nickel (ligands are H96, H98, E102 and H140, the same as in the isoform requiring Fe2+, EC 1.13.11.54. Structural and functional differences between FeARD' and NiARD' forms are triggered by subtle differences in the local backbone. Both enzymes bind their respective metals with pseudo-octahedral geometry and both may lose a His ligand upon binding of substrate under anaerobic conditions); Klebsiella sp. [Chai 2008]
- Zn2+ (Zn2+-form of enzyme, less than 1 mol per mol of protein); Homo sapiens [Deshpande 2017]

Activators (+):
- about 9fold increased enzyme activity 26 h after wounding of the potatoe, increased gene expression at the wound surface of the potatoe tuber; Solanum tuberosum [Kim 2008]
- ethylene; Oryza sativa [Sauter 2005]

Inhibitors (-):
- cycloheximide (0.0711 mM or higher); Oryza sativa [Sauter 2005]

KM:
- 0.0392 mM for 1-phosphonooxy-2,2-dihydroxy-3-oxo-3-phenylpropane; Solanum tuberosum [Kim 2008]
- 0.044 mM for 1,2-dihydroxy-5-(methylthio)pent-1-en-3-one; Oryza sativa [Sauter 2005]
- 0.0493 mM for (1Z)-1,2-dihydroxyhex-1-en-3-one (Co2+ bound enzyme, pH 7.0, 25°C); Mus musculus [Deshpande 2016]
- 0.05 mM for 1,2-dihydroxy-3-keto-1-hexene; Klebsiella pneumoniae [Dai 2001]
- 0.11 mM for O2; Klebsiella pneumoniae [Dai 2001]
- 0.2871 mM for (1Z)-1,2-dihydroxyhex-1-en-3-one (Ni2+ bound enzyme, pH 7.0, 25°C); Mus musculus [Deshpande 2016]
- 500 mM for 1,2-dihydroxy-5-(methylthio)pent-1-en-3-one; Klebsiella pneumoniae [Dai 1999]
- 500 mM for O2; Klebsiella pneumoniae [Dai 1999]

kcat:
- 17.1 s-1 for (1Z)-1,2-dihydroxyhex-1-en-3-one (Ni2+ bound enzyme, pH 7.0, 25°C); Mus musculus [Deshpande 2016]
- 500 s-1 for 1,2-dihydroxy-3-keto-1-hexene; Klebsiella pneumoniae [Dai 2001]
- 500 s-1 for O2; Klebsiella pneumoniae [Dai 2001]
- 7.87 s-1 for (1Z)-1,2-dihydroxyhex-1-en-3-one (Co2+ bound enzyme, pH 7.0, 25°C); Mus musculus [Deshpande 2016]

kcat/KM:
- 160 mM-1 s-1 for (1Z)-1,2-dihydroxyhex-1-en-3-one (Co2+ bound enzyme, pH 7.0, 25°C); Mus musculus [Deshpande 2016]
- 60 mM-1 s-1 for (1Z)-1,2-dihydroxyhex-1-en-3-one (Ni2+ bound enzyme, pH 7.0, 25°C); Mus musculus [Deshpande 2016]

Specific activity:
- 18.2 µmol/min/mg; Klebsiella pneumoniae [Wray 1993]

Function:
- upon splitting of dioxygen, the enzyme immediately decomposes the reacting system into its three experimentally found products. crystal structure analysis, structure modeling and molecular simulations of the Ni2+ and Fe2+ enzyme, cf. 1.13.11.54, QM-DMD domain, overview; Klebsiella oxytoca [Allpress 2013]
- physiological function (either facilitates recycling of methionine in living cells or exits this recycling pathway. Ni2+-dependent ARD produces methylthiopropionate, CO, and formate); Klebsiella oxytoca [Allpress 2013]
- physiological function (enzyme expression promotes 5'-methylthioadenosine cycle to increase S-adenosylmethionine levels, which alter genome-wide promoter methylation profiles, resulting in altered gene expression and hepatocellular carcinoma growth suppression); Homo sapiens [Chu 2019]

Expression:
- down-regulated (a significant decrease in enzyme mRNA levels is observed after 14 h of iron depletion. Silencing of the intracellular iron chaperone poly r(C)-binding protein 1 leads to loss of enzyme expression); Homo sapiens [Bae 2020]
- down-regulated (there is a significant reduction of enzyme, either in protein or mRNA level, in hepatocellular carcinoma tissues); Homo sapiens [Chu 2019]

Localisation:
- cytoplasm; Homo sapiens [Gotoh 2007]
- nucleus; Homo sapiens [Gotoh 2007, Chu 2019]

Source tissue:
- breast cancer cell; Homo sapiens [Bae 2020]
- flower; Solanum tuberosum [Kim 2008]
- HaCaT cell; Homo sapiens [Bae 2020]
- hepatoma cell; Homo sapiens [Chu 2019]
- HT-1080 cell; Homo sapiens [Gotoh 2007]
- Huh-7 cell; Homo sapiens [Chu 2019]
- internode; Oryza sativa [Sauter 2005]
- leaf; Solanum tuberosum [Kim 2008]
- MCF-7 cell; Homo sapiens [Bae 2020]
- melanoma cell; Homo sapiens [Bae 2020]
- root; Oryza sativa, Solanum tuberosum [Sauter 2005, Kim 2008]
- SK-MEL-28 cell; Homo sapiens [Bae 2020]
- SK-N-MC cell; Homo sapiens [Bae 2020]
- stem; Solanum tuberosum [Kim 2008]
- stolon; Solanum tuberosum [Kim 2008]
- tuber; Solanum tuberosum [Kim 2008]

Variants:
- D101A (about 60% of wild-type activity); Klebsiella sp. [Chai 2008]
- E100A (about 2% of wild-type activity. E100 is not essential for metal binding); Klebsiella sp. [Chai 2008]
- E102A (no catalytic activity); Klebsiella sp. [Chai 2008]
- E94A (no activity); Homo sapiens [Hirano 2005]
- E94A (the mutant has an increased percentage of apoptotic cells similar to those expressing wild type enzyme); Homo sapiens [Chu 2019]
- E95A (about 4% of wild-type activity); Klebsiella sp. [Chai 2008]
- H133A (the mutation at the metal-binding site abolishes both functions of the enzyme in cell growth inhibition and apoptosis enhancement); Homo sapiens [Chu 2019]
- H140A (no catalytic activity); Klebsiella sp. [Chai 2008]
- H140F (no catalytic activity); Klebsiella sp. [Chai 2008]
- H96A (no catalytic activity); Klebsiella sp. [Chai 2008]
- H98A (no catalytic activity); Klebsiella sp. [Chai 2008]
- H98S (mutation results in the formation of a stable soluble protein that while structurally different from ARD-Ni+2 shows a high degree of similarity to the ARD'(Fe) enzyme); Mus musculus [Ju 2006]
- H98S (no catalytic activity. Mutant exhibits little affinity for either Ni2+ or Fe2+, indicating that His 98 is likely involved in binding both metals); Klebsiella sp. [Chai 2008]

Subunits:
- x * 21000, SDS-PAGE; Homo sapiens [Bae 2020, Chu 2019]
- monomer (1 * 18500, SDS-PAGE); Klebsiella pneumoniae [Wray 1993]
- monomer (1 * 20000, SDS-PAGE); Klebsiella pneumoniae [Dai 2001]
- monomer (1 * 21391); Mus musculus [Xu Q.; Schwarzenbacher R.; Krishna SS.; McMullan D.; Agarwalla S.; Quijano K.; Abdubek P.; Ambing E.; Axelrod H.; Biorac T.; Canaves JM.; Chiu HJ.; Elsliger MA.; Grittini C.; Grzechnik SK.; DiDonato M.; Hale J.; Hampton E.; Han GW.; Haugen J.; Hornsby M.; Jaroszewski L.; Klock H.E.; Knuth MW.; Koesema E.; Kreusch A.; Kuhn P.; Miller M.D.; Moy K.; Nigoghossian E.; Paulsen J.; Reyes R.; Rife C.; Spraggon G.; Stevens RC.; van den Bedem H.; Velasquez J.; White A.; Wolf G.; Hodgson K.O.; Wooley J.; Deacon A.M.; Godzik A.; Lesley SA.; Wilson I.A. 2006]
- monomer (1 * 21500, calculated); Mus musculus [Deshpande 2016]
- monomer (x-ray crystallography); Mus musculus [Ju 2006]
- oligomer; Oryza sativa [Sauter 2005]

Molecular weight:
- 18500 Da (1 * 18500, SDS-PAGE); Klebsiella pneumoniae [Wray 1993]
- 20000 Da (1 * 20000, SDS-PAGE); Klebsiella pneumoniae [Dai 2001]
- 20250 Da (mass spectrometry); Klebsiella pneumoniae [Dai 2001, Dai 1999]
- 21390 Da; Mus musculus [Xu Q.; Schwarzenbacher R.; Krishna SS.; McMullan D.; Agarwalla S.; Quijano K.; Abdubek P.; Ambing E.; Axelrod H.; Biorac T.; Canaves JM.; Chiu HJ.; Elsliger MA.; Grittini C.; Grzechnik SK.; DiDonato M.; Hale J.; Hampton E.; Han GW.; Haugen J.; Hornsby M.; Jaroszewski L.; Klock H.E.; Knuth MW.; Koesema E.; Kreusch A.; Kuhn P.; Miller M.D.; Moy K.; Nigoghossian E.; Paulsen J.; Reyes R.; Rife C.; Spraggon G.; Stevens RC.; van den Bedem H.; Velasquez J.; White A.; Wolf G.; Hodgson K.O.; Wooley J.; Deacon A.M.; Godzik A.; Lesley SA.; Wilson I.A. 2006]
- 21391 Da (1 * 21391); Mus musculus [Xu Q.; Schwarzenbacher R.; Krishna SS.; McMullan D.; Agarwalla S.; Quijano K.; Abdubek P.; Ambing E.; Axelrod H.; Biorac T.; Canaves JM.; Chiu HJ.; Elsliger MA.; Grittini C.; Grzechnik SK.; DiDonato M.; Hale J.; Hampton E.; Han GW.; Haugen J.; Hornsby M.; Jaroszewski L.; Klock H.E.; Knuth MW.; Koesema E.; Kreusch A.; Kuhn P.; Miller M.D.; Moy K.; Nigoghossian E.; Paulsen J.; Reyes R.; Rife C.; Spraggon G.; Stevens RC.; van den Bedem H.; Velasquez J.; White A.; Wolf G.; Hodgson K.O.; Wooley J.; Deacon A.M.; Godzik A.; Lesley SA.; Wilson I.A. 2006]
- 23000-26000 Da (gel filtration); Mus musculus [Deshpande 2016]
- 23700 Da (Western blot); Solanum tuberosum [Kim 2008]

pH optimum:
- 7.4; Oryza sativa [Sauter 2005]

pI:
- 5.3 (calculated value); Mus musculus [Xu Q.; Schwarzenbacher R.; Krishna SS.; McMullan D.; Agarwalla S.; Quijano K.; Abdubek P.; Ambing E.; Axelrod H.; Biorac T.; Canaves JM.; Chiu HJ.; Elsliger MA.; Grittini C.; Grzechnik SK.; DiDonato M.; Hale J.; Hampton E.; Han GW.; Haugen J.; Hornsby M.; Jaroszewski L.; Klock H.E.; Knuth MW.; Koesema E.; Kreusch A.; Kuhn P.; Miller M.D.; Moy K.; Nigoghossian E.; Paulsen J.; Reyes R.; Rife C.; Spraggon G.; Stevens RC.; van den Bedem H.; Velasquez J.; White A.; Wolf G.; Hodgson K.O.; Wooley J.; Deacon A.M.; Godzik A.; Lesley SA.; Wilson I.A. 2006]

Thermal stability:
- Ni2+-bound ARD is the most stable followed by Co2+ and Fe2+, and Mn2+-bound ARD being the least stable; Homo sapiens [Deshpande 2017]
- 43 °C (Mn2+ bound enzyme, melting temperature); Mus musculus [Deshpande 2016]
- 58 °C (Ni2+ bound enzyme, melting temperature); Mus musculus [Deshpande 2016]

Crystal structure:
- crystal structure analysis; Klebsiella oxytoca [Allpress 2013]
- nanodroplet vapour diffusion method using 19.0% (w/v) polyethylene glycol 4000, 19.0% (w/v) isopropanol, 5.0% glycerol, and 0.095 M Na-citrate pH 4.2 (final pH 5.6); Mus musculus [Xu Q.; Schwarzenbacher R.; Krishna SS.; McMullan D.; Agarwalla S.; Quijano K.; Abdubek P.; Ambing E.; Axelrod H.; Biorac T.; Canaves JM.; Chiu HJ.; Elsliger MA.; Grittini C.; Grzechnik SK.; DiDonato M.; Hale J.; Hampton E.; Han GW.; Haugen J.; Hornsby M.; Jaroszewski L.; Klock H.E.; Knuth MW.; Koesema E.; Kreusch A.; Kuhn P.; Miller M.D.; Moy K.; Nigoghossian E.; Paulsen J.; Reyes R.; Rife C.; Spraggon G.; Stevens RC.; van den Bedem H.; Velasquez J.; White A.; Wolf G.; Hodgson K.O.; Wooley J.; Deacon A.M.; Godzik A.; Lesley SA.; Wilson I.A. 2006]
- Ni- and Co-bound proteins. Both Ni and Co present an octahedral coordination geometry in the active site bound to protein ligands H88, H90, H133 and E94. Additionally, two distinct water (or hydroxide) ligands bind to the metal ion center; Mus musculus [Deshpande 2016]
- quantum-classical dynamics simulations with Co2+ bound. Both Fe2+-like (reaction of EC 1.13.11.54) and Ni2+-like (reaction of EC 1.13.11.53) routes are accessible to Co2+-ARD. with low spin Co2+, the reaction exclusively follows the Fe2+-dependent pathways, producing alpha-keto acid precursor of methionine and formate, while the high spin Co2+ path contains a bifurcation in the pathway that follows along both the Fe2+-dependent pathway and Ni2+-dependent pathway that produces methylthiopropionate, carbon monoxide and formate; Klebsiella oxytoca [Valdez 2014]

Cloning:
- expressed in Escherichia coli; Mus musculus [Xu Q.; Schwarzenbacher R.; Krishna SS.; McMullan D.; Agarwalla S.; Quijano K.; Abdubek P.; Ambing E.; Axelrod H.; Biorac T.; Canaves JM.; Chiu HJ.; Elsliger MA.; Grittini C.; Grzechnik SK.; DiDonato M.; Hale J.; Hampton E.; Han GW.; Haugen J.; Hornsby M.; Jaroszewski L.; Klock H.E.; Knuth MW.; Koesema E.; Kreusch A.; Kuhn P.; Miller M.D.; Moy K.; Nigoghossian E.; Paulsen J.; Reyes R.; Rife C.; Spraggon G.; Stevens RC.; van den Bedem H.; Velasquez J.; White A.; Wolf G.; Hodgson K.O.; Wooley J.; Deacon A.M.; Godzik A.; Lesley SA.; Wilson I.A. 2006]
- expressed in Escherichia coli BL21 cells; Oryza sativa [Sauter 2005]
- expressed in Escherichia coli strain BL21(DE3)pLysS; Mus musculus [Ju 2006]
- expression in Escherichia coli; Klebsiella pneumoniae, Klebsiella sp., Homo sapiens [Al-Mjeni 2002, Dai 1999, Chai 2008, Deshpande 2017]
- overexpression in HEK-293 cell; Homo sapiens [Cheng 2009]

References:
[Dai 2001] Dai, Y.; Pochapsky, T.C.; Abeles, R.H. Mechanistic studies of two dioxygenases in the methionine salvage pathway of Klebsiella pneumoniae (2001), Biochemistry, 40, 6379-6387.
[Al-Mjeni 2002] Al-Mjeni, F.; Ju, T.; Pochapsky, T.C.; Maroney, M.J. XAS investigation of the structure and function of Ni in acireductone dioxygenase (2002), Biochemistry, 41, 6761-6769.
[Szajna 2005] Szajna, E.; Arif, A.M.; Berreau, L.M. Aliphatic carbon-carbon bond cleavage reactivity of a mononuclear Ni(II) cis-beta-keto-enolate complex in the presence of base and O2: a model reaction for acireductone dioxygenase (ARD) (2005), J. Am. Chem. Soc., 127, 17186-17187.
[Furfine 1988] Furfine, E.S.; Abeles, R.H. Intermediates in the conversion of 5'-S-methylthioadenosine to methionine in Klebsiella pneumonia (1988), J. Bacteriol., 263, 9598-9606.
[Wray 1993] Wray, J.W.; Abeles, R.H. A bacterial enzyme that catalyzes formation of carbon monoxide (1993), J. Biol. Chem., 268, 21466-21469.
[Wray 1995] Wray, J.W.; Abeles, R.B. The methionine salvage pathway in Klebsiella pneumoniae and rat liver (1995), J. Biol. Chem., 270, 3147-3153.
[Dai 1999] Dai, Y.; Wensink, P.C.; Abeles, R.H. One protein, two enzymes (1999), J. Biol. Chem., 274, 1193-1195.
[Zer 2005] Zer, C.; Chanfreau, G. Regulation and surveillance of normal and 3'-extended forms of the yeast acireductone dioxygenase mRNA by RNase III cleavage and exonucleolytic degradation (2005), J. Biol. Chem., 280, 28997-29003.
[Mo 1999] Mo, H.; Dai, Y.; Pochapsky, S.S.; Pochapsky, T.C. 1H, 13C and 15N NMR assignments for a carbon monoxide generating metalloenzyme from Klebsiella pneumoniae (1999), J. Biomol. NMR, 14, 287-288.
[Pochapsky 2006] Pochapsky, T.C.; Pochapsky, S.S.; Ju, T.; Hoefler, C.; Liang, J. A refined model for the structure of acireductone dioxygenase from Klebsiella ATCC 8724 incorporating residual dipolar couplings (2006), J. Biomol. NMR, 34, 117-127.
[Pochapsky 2002] Pochapsky, T.C.; Pochapsky, S.S.; Ju, T.; Mo, H.; Al-Mjeni, F.; Maroney, M.J. Modeling and experiment yields the structure of acireductone dioxygenase from Klebsiella pneumoniae (2002), Nat. Struct. Biol., 9, 966-972.
[Sauter 2005] Sauter, M.; Lorbiecke, R.; Ouyang, B.; Pochapsky, T.C.; Rzewuski, G. The immediate-early ethylene response gene OsARD1 encodes an acireductone dioxygenase involved in recycling of the ethylene precursor S-adenosylmethionine (2005), Plant J., 44, 718-729.
[Hirano 2005] Hirano, W.; Gotoh, I.; Uekita, T.; Seiki, M. Membrane-type 1 matrix metalloproteinase cytoplasmic tail binding protein-1 (MTCBP-1) acts as an eukaryotic aci-reductone dioxygenase (ARD) in the methionine salvage pathway (2005), Genes Cells, 10, 565-574.
[Gotoh 2007] Gotoh, I.; Uekita, T.; Seiki, M. Regulated nucleo-cytoplasmic shuttling of human aci-reductone dioxygenase (hADI1) and its potential role in mRNA processing (2007), Genes Cells, 12, 105-117.
[Szajna-Fuller 2007a] Szajna-Fuller, E.; Chambers, B.M.; Arif, A.M.; Berreau, L.M. Carboxylate coordination chemistry of a mononuclear Ni(II) center in a hydrophobic or hydrogen bond donor secondary environment: Relevance to acireductone dioxygenase (2007), Inorg. Chem., 46, 5486-5498.
[Szajna-Fuller 2007b] Szajna-Fuller, E.; Rudzka, K.; Arif, A.M.; Berreau, L.M. Acireductone dioxygenase-(ARD-) type reactivity of a nickel(II) complex having monoanionic coordination of a model substrate: Product identification and comparisons to unreactive analogues (2007), Inorg. Chem., 46, 5499-5507.
[Ju 2006] Ju, T.; Goldsmith, R.B.; Chai, S.C.; Maroney, M.J.; Pochapsky, S.S.; Pochapsky, T.C. One protein, two enzymes revisited: A structural entropy switch interconverts the two isoforms of acireductone dioxygenase (2006), J. Mol. Biol., 363, 823-834.
[Xu Q.; Schwarzenbacher R.; Krishna SS.; McMullan D.; Agarwalla S.; Quijano K.; Abdubek P.; Ambing E.; Axelrod H.; Biorac T.; Canaves JM.; Chiu HJ.; Elsliger MA.; Grittini C.; Grzechnik SK.; DiDonato M.; Hale J.; Hampton E.; Han GW.; Haugen J.; Hornsby M.; Jaroszewski L.; Klock H.E.; Knuth MW.; Koesema E.; Kreusch A.; Kuhn P.; Miller M.D.; Moy K.; Nigoghossian E.; Paulsen J.; Reyes R.; Rife C.; Spraggon G.; Stevens RC.; van den Bedem H.; Velasquez J.; White A.; Wolf G.; Hodgson K.O.; Wooley J.; Deacon A.M.; Godzik A.; Lesley SA.; Wilson I.A. 2006] Xu Q.; Schwarzenbacher R.; Krishna SS.; McMullan D.; Agarwalla S.; Quijano K.; Abdubek P.; Ambing E.; Axelrod H.; Biorac T.; Canaves JM.; Chiu HJ.; Elsliger MA.; Grittini C.; Grzechnik SK.; DiDonato M.; Hale J.; Hampton E.; Han GW.; Haugen J.; Hornsby M.; Jaroszewski L.; Klock H.E.; Knuth MW.; Koesema E.; Kreusch A.; Kuhn P.; Miller M.D.; Moy K.; Nigoghossian E.; Paulsen J.; Reyes R.; Rife C.; Spraggon G.; Stevens RC.; van den Bedem H.; Velasquez J.; White A.; Wolf G.; Hodgson K.O.; Wooley J.; Deacon A.M.; Godzik A.; Lesley SA.; Wilson I.A. Crystal structure of acireductone dioxygenase (ARD) from Mus musculus at 2.06 A resolution (2006), Proteins, 64, 808-813.
[Chai 2008] Chai, S.C.; Ju, T.; Dang, M.; Beaulieu Goldsmith, R.; Maroney, M.J.; Pochapsky, T.C. Characterization of metal binding in the active sites of acireductone dioxygenase isoforms from Klebsiella ATCC 8724 (2008), Biochemistry, 47, 2428-2438.
[Pochapsky 2008] Pochapsky, S.S.; Sunshine, J.C.; Pochapsky, T.C. Completing the circuit: direct-observe 13C,15N double-quantum spectroscopy permits sequential resonance assignments near a paramagnetic center in acireductone dioxygenase (2008), J. Am. Chem. Soc., 130, 2156-2157.
[Cheng 2009] Cheng, J.C.; Yeh, Y.J.; Pai, L.M.; Chang, M.L.; Yeh, C.T. 293 cells over-expressing human ADI1 and CD81 are permissive for serum-derived hepatitis C virus infection (2009), J. Med. Virol., 81, 1560-1568.
[Kim 2008] Kim, J.H.; Kim, H.S.; Lee, Y.H.; Kim, Y.S.; Oh, H.W.; Joung, H.; Chae, S.K.; Suh, K.H.; Jeon, J.H. Polyamine biosynthesis regulated by StARD expression plays an important role in potato wound periderm formation (2008), Plant Cell Physiol., 49, 1627-1632.
[Allpress 2013] Allpress, C.J.; Grubel, K.; Szajna-Fuller, E.; Arif, A.M.; Berreau, L.M. Regioselective aliphatic carbon-carbon bond cleavage by a model system of relevance to iron-containing acireductone dioxygenase (2013), J. Am. Chem. Soc., 135, 659-668.
[Deshpande 2016] Deshpande, A.R.; Wagenpfeil, K.; Pochapsky, T.C.; Petsko, G.A.; Ringe, D. Metal-dependent function of a mammalian acireductone dioxygenase (2016), Biochemistry, 55, 1398-1407 .
[Valdez 2014] Valdez, C.; Gallup, N.; Alexandrova, A. Co2+ acireductone dioxygenase Fe2+ mechanism, Ni2+ mechanism, or something else? (2014), Chem. Phys. Lett., 604, 77-82 .
[Allpress 2014] Allpress, C.; Berreau, L. A nickel-containing model system of acireductone dioxygenases that utilizes a C(1)-H acireductone substrate (2014), Eur. J. Inorg. Chem., 2014, 4642-4649 .
[Deshpande 2017] Deshpande, A.R.; Pochapsky, T.C.; Petsko, G.A.; Ringe, D. Dual chemistry catalyzed by human acireductone dioxygenase (2017), Protein Eng. Des. Sel., 30, 197-204 .
[Liu 2020] Liu, X.; Garber, A.; Ryan, J.; Deshpande, A.; Ringe, D.; Pochapsky, T.C. A model for the solution structure of human Fe(II)-bound acireductone dioxygenase and interactions with the regulatory domain of matrix metalloproteinase I (MMP-I) (2020), Biochemistry, 59, 4238-4249 .
[Bae 2020] Bae, D.H.; Lane, D.J.R.; Siafakas, A.R.; Sutak, R.; Paluncic, J.; Huang, M.L.H.; Jansson, P.J.; Rahmanto, Y.S.; Richardson, D.R. Acireductone dioxygenase 1 (ADI1) is regulated by cellular iron by a mechanism involving the iron chaperone, PCBP1, with PCBP2 acting as a potential co-chaperone (2020), Biochim. Biophys. Acta Mol. Basis Dis., 1866, 165844 .
[Chu 2019] Chu, Y.D.; Lai, H.Y.; Pai, L.M.; Huang, Y.H.; Lin, Y.H.; Liang, K.H.; Yeh, C.T. The methionine salvage pathway-involving ADI1 inhibits hepatoma growth by epigenetically altering genes expression via elevating S-adenosylmethionine (2019), Cell Death Dis., 10, 240 .
[Raje 2019] Raje, S.; Mani, K.; Kandasamy, P.; Butcher, R.J.; Angamuthu, R. Bioinspired oxidative cleavage of aliphatic C-C bonds utilizing aerial oxygen by nickel acireductone dioxygenase mimics (2019), Eur. J. Inorg. Chem., 2019, 2164-2167 .
[Ivan 2018] Ivan, D.A.; Gremillion, A.J.; Sanchez, A.; Sanchez, S.; Lynch, V.M.; Toledo, S.A. The first structural model for the resting state of the active site of nickel acireductone dioxygenase (Ni-ARD) (2018), Inorg. Chem. Commun., 89, 37-40 .